SBML model, repository wikipathways/sr24-curation: Disorders of NAD metabolism

Disorders of Niacin and NAD Metabolism
[CATALYSIS:id43adc656] Interaction is not connected [CATALYSIS:id681c2324] Interaction is not connected [CATALYSIS:id7374853e] Interaction is not connected [ARROW:id9efe3bda] Interaction is not connected [ARROW:idb6b2dde8] Interaction is not connected [CONVERSION:idbe850b0b] Interaction is not connected [CATALYSIS:bd2f5] Interaction is not connected [CATALYSIS:e19e8] Interaction is not connected [CATALYSIS:f9be5] Interaction is not connected [CATALYSIS:f2383] Interaction is not connected [Label:d7a82] Label cannot be part of reaction. Tranforming to Unknown [Label:cf0ea] Label cannot be part of reaction. Tranforming to Unknown [Label:f7ea7] Label cannot be part of reaction. Tranforming to Unknown [BiopaxReference:cdb] Publication is invalid.


Species
- NAD 
synthetase 1 
deficiency: symbol species_0; initial 0; OMIM:618845. DISEASE ICIMD Nosology Number: 21.4.06.01 IEM Nosology Code: IEM1559 OMIM: # 618845
- CD38: symbol species_1; initial 0; Ensembl ENSG00000004468
- NADH: symbol species_2; initial 0; CHEBI:16908
- NAD(P)HX epimerase
: symbol species_3; initial 0; Ensembl ENSG00000163382
- (S)-NADHX: symbol species_4; initial 0; CHEBI:44236
-  NMN(+): symbol species_5; initial 0; CHEBI:14648. nicotinate mononucleotide
- deamido-NAD(+): symbol species_6; initial 0; CHEBI:18304. nicotinate adenine dinucleotide
- NAD(+): symbol species_7; initial 0; CHEBI:15846
- NAD
SYNTHETASE 1: symbol species_8; initial 0; Ensembl ENSG00000172890
- NAD(P)HX 
epimerase 
deficiency: symbol species_9; initial 0; OMIM:258900. DISEASE ICIMD Nosology Number: 21.4.03.01 IEM Nosology Code: IEM0243 OMIM: # 617186
- (R)-NADHX: symbol species_10; initial 0; CHEBI:134125
- NAD(P)HX 
DEHYDRATASE
: symbol species_11; initial 0; Ensembl ENSG00000213995
- BST: symbol species_12; initial 0; Ensembl ENSG00000109743
- cyclo-NADHX: symbol species_13; initial 0. SMILES NC(=O)C1=CN2C(CC1)OC1C2O[C@H](COP(=O)(O)OP(=O)(O)OC[C@H]2O[C@@H](n3cnc4c(N)ncnc43)[C@H](O)[C@@H]2O)[C@H]1O
-  cyclic ADP-D-ribose: symbol species_14; initial 0; CHEBI:31445. nicotinate adenine dinucleotide
-  ADP-D-ribose: symbol species_15; initial 0; CHEBI:16960. nicotinate adenine dinucleotide
- nicotamide: symbol species_16; initial 0; CHEBI:17154. nicotinate adenine dinucleotide
- NAD(P)HX 
dehydratase 
deficiency: symbol species_17; initial 0; OMIM:618321. DISEASE ICIMD Nosology Number: 21.4.04.01 IEM Nosology Code: IEM0244 OMIM: # 618321

Reactions
1. idbf91fee3 (biochemical reaction): NAD(+) => NADH
2. idf02016cf (biochemical reaction): NAD(+) => nicotamide
3. idcb736366 (biochemical reaction):  cyclic ADP-D-ribose =>  ADP-D-ribose
   rhea 38615
4. idc3f9ca71 (biochemical reaction): (R)-NADHX => (S)-NADHX
   rhea 32215
   Reversible
5. idb0a77086 (catalysis): NAD(P)HX epimerase
 => NAD(P)HX 
epimerase 
deficiency
6. idfd836518 (biochemical reaction): deamido-NAD(+) => NAD(+)
   rhea 24385
7. idfe78d24b (biochemical reaction): (S)-NADHX => NADH
   rhea 19017
   Eukaryotic NAXD is ATP-dependent (Rhea:19017) while prokaryotic homolog is ADP-dependent (Rhea:32223)
8. ide4aa25cc (biochemical reaction): NADH => (S)-NADHX
   rhea 57364, PMID 3061454
9. cf5b1 (catalysis): NAD(P)HX 
DEHYDRATASE
 => NAD(P)HX 
dehydratase 
deficiency
10. fca0e (biochemical reaction): (R)-NADHX => cyclo-NADHX
11. idb83ec8f6 (biochemical reaction):  NMN(+) => NAD(+)
12. ebf19 (biochemical reaction): NADH => (R)-NADHX
13. be17d (catalysis): NAD
SYNTHETASE 1 => NAD 
synthetase 1 
deficiency
14. afd58 (biochemical reaction): (S)-NADHX => cyclo-NADHX
15. e4a6c (biochemical reaction): NAD(+) => nicotamide
   rhea 38611